GAGE8 (G antigen 8)
Signalling relations curated in SPIKE. Organism: Homo sapiens.

- Interacts with: GMCL2 (Y2H) [PMID 16189514]